L-serine biosynthesis in Rhodococcus opacus (strain B4)

Class: Amino-acid biosynthesis

Sub-pathway: L-serine from 3-phospho-D-glycerate
Step 2 of 3: Phosphoserine aminotransferase, gene serC (ROP_50530), UniProt C1ATN6, EC 2.6.1.52
  O-phospho-L-serine + 2-oxoglutarate = 3-phosphooxypyruvate + L-glutamate [RHEA:14329]
  4-(phosphooxy)-L-threonine + 2-oxoglutarate = (R)-3-hydroxy-2-oxo-4-phosphooxybutanoate + L-glutamate [RHEA:16573]
  Cofactors: pyridoxal 5'-phosphate
  Location: Cytoplasm
  Evidence for the pathway: by sequence model
